APOM (Homo sapiens): relations recorded in Comparative Toxicogenomics Database
Gene-to-gene relations here were derived automatically, often by joining two papers through a shared chemical. They need not mean that one gene acts on the other.

APOM has its expression controlled by NOG [PMID 27188386]; PPARG [PMID 16197558].
APOM is affected by 17beta-estradiol [PMID 17404688]; 2,3,7,8-tetrachlorodibenzodioxine [PMID 19684285]; 4,4'-sulfonyldiphenol [PMID 31601247]; Arsenic [PMID 32525701]; CGP 52608 [PMID 28238834]; Copper [PMID 20875833]; L-ascorbic acid [PMID 17639512]; O-methyleugenol [PMID 32234424]; Tanshinone I [PMID 15849732]; Vitamin E [PMID 19244175]; benzo[a]pyrene [PMID 27901495, 32234424]; bisphenol A [PMID 30903817, 31601247, 33376534]; chenodeoxycholic acid [PMID 27174168]; ciglitazone [PMID 16197558]; copper(II) sulfate [PMID 19549813]; cyclosporin A [PMID 20106945, 25562108]; decabromodiphenyl ether [PMID 24834073]; dimethyl sulfoxide [PMID 24834073]; dorsomorphin [PMID 27188386]; fulvestrant [PMID 31601247]; hydrogen peroxide [PMID 20044591]; hydroquinone O-beta-D-glucopyranoside [PMID 17103032]; methylmercury chloride [PMID 28001369]; phenylmercury acetate [PMID 26272509, 27188386]; progesterone [PMID 17404688].
APOM is affected by quercetin [PMID 17639512, 21632981]; silicon dioxide [PMID 25895662]; simvastatin [PMID 21729290, 22160096]; sunitinib [PMID 31533062]; tris(2-butoxyethyl) phosphate [PMID 29024780]; ursodeoxycholic acid [PMID 22160096]; valproic acid [PMID 15901671, 24935251, 26272509, 27188386, 28001369].
APOM is in a complex with RORA.